Flowchart of the kynurenine pathway
Postoperative Serum Quinolinic Acid and 3-Hydroxykynurenine in Dogs with Congenital Portosystemic Shunt: A Pilot Study of Their Association with Postattenuation Neurologic Signs. Shoma Mikawa, et al. Vet Sci. 2026 Apr;13(4). PMC13120242, F1

Flowchart of the kynurenine pathway. The arrows indicate metabolic changes. IOD: indoleamine 2,3-dioxygenase. TDO: tryptophan 2,3-dioxygenase. NAD+: nicotinamide adenine dinucleotide
